Ortholog: protein HEXIM1/2
KEGG ortholog K15189
Symbol: HEXIM1_2

Functional classification
- KEGG Orthology (KO) > Brite Hierarchies > Protein families: genetic information processing > Transcription machinery
- Transcription machinery > Eukaryotic type > RNA polymerase II system > Other transcription-related factors > 7SK RNP complex

Genes in model organisms
- Homo sapiens (human): HEXIM1, HEXIM2
- Mus musculus (house mouse): Hexim1, Hexim2
- Drosophila melanogaster (fruit fly): Hexim
- Rattus norvegicus (rat): Hexim2, Hexim1
- Danio rerio (zebrafish): hexim1

Cross-references
- GO: 0004861

References
- Yik JH et al. Compensatory contributions of HEXIM1 and HEXIM2 in maintaining the balance of active and inactive positive transcription elongation factor b complexes for control of transcription. J Biol Chem 280:16368-76 (2005) doi:10.1074/jbc.M500912200
